Pathway figure: Molecular interaction between estrogen and thyroid hormone
Paper: Early-onset breast cancer in a woman with Graves’ disease. James E Siegler, et al. Int J Clin Exp Med. 2012;5(4):358-362. PMC3443885, F3
Automatic matches of the figure's words to Homo sapiens gene names (unchecked): SRC, AKT1, STAT1

Caption: Overview of the molecular interaction between estrogen and thyroid hormone. The interaction can be broken down into nuclear and non-nuclear signaling pathways. Non-nuclear pathway: Binding of estrogen to estrogen receptor α (ERα) can activate the ERα-shc complex, thereby allowing the Modulator of Nongenomic Actions of the Estrogen Receptor (MNAR) to bind and ultimately activate the src tyrosine kinase. Src can then phosphorylate/activate the Ras/Raf g-protein or phosphoinositol 3-kinase (PI3K) protein to induce cellular proliferation pathways via Akt or Mitogen Activated Protein Kinase (MAPK), respectively. MAPK exerts its effects by phosphorylating/activating Extracellular Signal-Regulated Kinase 1/2 (ERK1/2), which amplifies its effects via a host of other signaling molecules-only several of which are illustrated here. At the same time, triiodothyronine (T3) and tetraiodothyronine (T4) are producing similar effects. These two hormones have been shown to stimulate different subunits of the αvβ3 integrin receptor, S1 and S2, which produces the same signal cascade utilized by estrogen involving PI3K and MAPK. T3 also exerts its effects in estrogen-sensitive tissues by translocating into the cell where it can bind to its cytoplasmic receptor and heteromerize with ERα as shown. From there, this ERα and thyroid receptor complex can either activate MAPK or translocate to the nucleus to exert its transcriptional effects. Nuclear pathway: Once inside the nucleus, the downstream effectors of both thyroid hormone and estrogen (ERα, p53, STAT1, and thyroid hormone receptor β1) can effect transcriptional changes to inhibit apoptosis as well as induce cellular proliferation. Specifically, the activated ERα (which can either be phosphorylated by ERK1/2 or heteromerized with thyroid hormone receptor) can stimulate the Estrogen Response Element (ERE) to alter the transcriptional levels of key proteins involved in cell proliferation and survival.
